Lipoprotein biosynthesis (diacylglyceryl transfer) in Salmonella arizonae (strain ATCC BAA-731 / CDC346-86 / RSK2980)

Class: Protein modification

Member: Phosphatidylglycerol--prolipoprotein diacylglyceryl transferase, gene lgt (SARI_04658), UniProt A9MS81, EC 2.5.1.145
  L-cysteinyl-[prolipoprotein] + a 1,2-diacyl-sn-glycero-3-phospho-(1'-sn-glycerol) = an S-1,2-diacyl-sn-glyceryl-L-cysteinyl-[prolipoprotein] + sn-glycerol 1-phosphate + H(+) [RHEA:56712]
  Location: Cell inner membrane; Multi-pass membrane protein
  Function: Catalyzes the transfer of the diacylglyceryl group from phosphatidylglycerol to the sulfhydryl group of the N-terminal cysteine of a prolipoprotein, the first step in the formation of mature lipoproteins.
  Evidence for the pathway: by sequence model
